Thalassemine
KEGG compound C01961
Also called: L-Thalassemine

[Properties]
  Formula: C8H19N4O6P
  Exact mass: 298.1042
  Mol weight: 298.23

[Cross-references]
  CAS: 40524-74-1
  PubChem: 5062
  ChEBI: 9508
  J-GLOBAL: J17.833K
